EC 3.5.1.70: aculeacin-A deacylase

Class: Hydrolases (EC 3.-.-.-) > Acting on carbon-nitrogen bonds, other than peptide bonds (EC 3.5.-.-) > In linear amides (EC 3.5.1.-)
Reaction catalysed:
- Hydrolysis of the amide bond in aculeacin A and related neutral lipopeptide antibiotics, releasing the long-chain fatty acid side-chain
